Pectin degradation in Shigella flexneri serotype 5b (strain 8401)

Class: Glycan metabolism

Sub-pathway: 2-dehydro-3-deoxy-D-gluconate from pectin
Step 4 of 5: 4-deoxy-L-threo-5-hexosulose-uronate ketol-isomerase, gene kduI (SFV_2921), UniProt Q0T121, EC 5.3.1.17
  5-dehydro-4-deoxy-D-glucuronate = 3-deoxy-D-glycero-2,5-hexodiulosonate [RHEA:23896]
  Cofactors: Zn(2+)
  Function: Catalyzes the isomerization of 5-dehydro-4-deoxy-D-glucuronate to 3-deoxy-D-glycero-2,5-hexodiulosonate.
  Evidence for the pathway: by sequence model
